Protein UPS1, mitochondrial (UPS1, YLR193C, UniProt Q05776); also called Unprocessed MGM1 protein 1

Organism: Saccharomyces cerevisiae S288C
General function: positive regulation of phosphatidylcholine biosynthetic process
Specific function: Required for maintenance of normal mitochondrial morphology (PubMed:16754953, PubMed:26071601). Required for PCP1-dependent processing of MGM1 (PubMed:16754953). The UPS1:MDM35 complex mediates the transfer of phosphatidic acid (PA) between liposomes and probably functions as a PA transporter across the mitochondrion intermembrane space (PubMed:26071602, PubMed:26071601, PubMed:26235513). Phosphatidic acid release requires dissociation of the UPS1:MDM35 complex (PubMed:26235513). Phosphatidic acid import is required for cardiolipin (CL) synthesis in the mitochondrial inner membrane (PubMed:26071602). With UPS2, controls the level of cardiolipin in mitochondria (PubMed:19506038). Cardiolipin is a unique phospholipid with four fatty acid chains and is present mainly in the mitochondrial inner membrane where it stabilizes the electron transport chain supercomplex between complexes III and IV through direct interaction of their subunits.

Pathways:
Cardiolipin Biosynthesis (PW002431); Cardiolipin Biosynthesis CL(10:0/10:0/10:0/28:0) (PW003484); Cardiolipin Biosynthesis CL(10:0/10:0/10:0/30:0) (PW003501); Cardiolipin Biosynthesis CL(10:0/10:0/12:0/26:0) (PW003502); Cardiolipin Biosynthesis CL(10:0/10:0/12:0/28:0) (PW003503)

Gene Ontology:
Function: phosphatidic acid transporter activity; cardiolipin metabolic process; positive regulation of phosphatidylcholine biosynthetic process; lipid binding; mitochondrial intermembrane space; phospholipid transport; extrinsic component of mitochondrial inner membrane